Pathway figure: Biosynthetic approaches to efficient assimilation of CO2 via photorespiration modification in plant chassis
Paper: Biosynthetic approaches to efficient assimilation of CO2 via photorespiration modification in plant chassis. Qing Wang, et al. Front Bioeng Biotechnol. 2022;10:979627. PMC9393500, F2

Caption: The potentially achieved biosynthetic bypasses of photorespiration in plants. Two glycolate decarboxylation bypasses are marked by orange (; ; ). GDH, glycolate dehydrogenase; HDH, hydroxyacid dehydrogenase; ODC, oxalate decarboxylase; FDH, formate dehydrogenase; AGODH, CoA-acylating glyoxylate dehydrogenase; OXC, oxalyl-CoA decarboxylase; FRC, formyl-CoA transferase. Two different hypothetical bypasses to recycle glycolate without CO2 release are marked by green () and blue (), respectively. Tartronyl-CoA pathway (purple; Scheffen et al., 2021): GCS, glycolyl-CoA synthetase; GCC, glycolyl-CoA carboxylase; TCR, tartronyl-CoA reductase. The bypass converting glycolate to pyruvate (black and red; ): MCL, malyl-CoA lyase; MCH, mesaconyl-C1-CoA hydratase; MCT, mesaconyl-CoA C1:C4 CoA transferase; MEH, mesaconyl-C4-CoA hydratase; ACC, acetyl-CoA carboxylase; MCR, malonyl-CoA reductase; PCS, propionyl-CoA synthase. The bypass converting glycolate to acetyl-CoA (black and dark red; ): GCL, glyoxylate carboligase; TSR, tartronic semialdehyde reductase; GK, glycerate kinase; ENO, enolase; PPC, phosphoenolpyruvate carboxylase; MDH, malate dehydrogenase; MTK, malate thiokinase.
